Cholecalciferol
Danio rerio, Comparative Toxicogenomics Database, MeSH D002762

Interactions in context:
- Cholecalciferol affects the reaction [[CYP2R1 protein affects the susceptibility to RSL3 compound] which affects the expression of GPX4A mRNA] (PMID 38081571)
- Cholecalciferol affects the reaction [[CYP2R1 protein affects the susceptibility to RSL3 compound] which affects the expression of GPX4B mRNA] (PMID 38081571)
- [Cholecalciferol co-treated with RSL3 compound] results in decreased expression of HAMP mRNA (PMID 38081571)
- Cholecalciferol promotes the reaction [RSL3 compound results in decreased expression of HAMP protein] (PMID 38081571)
- Cholecalciferol promotes the reaction [RSL3 compound results in increased expression of SLC40A1 protein] (PMID 38081571)

Effects on cell and tissue processes:
- Cholecalciferol inhibits the reaction [RSL3 compound results in decreased glutathione peroxidase activity], in Liver (PMID 38081571)
- Cholecalciferol inhibits the reaction [[RSL3 compound results in increased iron ion homeostasis] which results in increased abundance of Iron], in Liver (PMID 38081571)
- Cholecalciferol inhibits the reaction [[RSL3 compound results in increased lipid oxidation] which results in increased abundance of Lipid Peroxides], in Liver (PMID 38081571)
- Cholecalciferol inhibits the reaction [[RSL3 compound results in increased lipid oxidation] which results in increased abundance of Malondialdehyde], in Liver (PMID 38081571)
- [Cadmium affects metabolic process] which results in decreased abundance of Cholecalciferol, in Intestines (PMID 39288879)
- [[Cadmium co-treated with [Polypropylenes results in increased abundance of Microplastics]] affects metabolic process] which results in decreased abundance of Cholecalciferol, in Intestines (PMID 39288879)
- [[Cadmium co-treated with [Polyvinyl Chloride results in increased abundance of Microplastics]] affects metabolic process] which results in decreased abundance of Cholecalciferol, in Intestines (PMID 39288879)
- [[Polypropylenes results in increased abundance of Microplastics] which affects metabolic process] which results in decreased abundance of Cholecalciferol, in Intestines (PMID 39288879)
- [[Polyvinyl Chloride results in increased abundance of Microplastics] which affects metabolic process] which results in decreased abundance of Cholecalciferol, in Intestines (PMID 39288879)
- Cholecalciferol inhibits the reaction [CYP2R1 protein affects the reaction [RSL3 compound results in decreased mitochondrion organization]], in Liver, Mitochondria (PMID 38081571)
- Cholecalciferol inhibits the reaction [RSL3 compound results in decreased mitochondrion organization], in Liver, Mitochondria (PMID 38081571)
